iJO1366: Transport, Inner Membrane (part 2 of 2)
Organism: Escherichia coli str. K-12 substr. MG1655
332 reactions and 248 genes.

172. L-idonate transport via proton symport, reversible (periplasm) (IDONt2rpp), EC 3.6.3
   H+ [periplasm] + L-Idonate [periplasm] ⇌ H+ [cytosol] + L-Idonate [cytosol]
   Genes: idnT

173. L-lactate reversible transport via proton symport (periplasm) (L_LACt2rpp)
   H+ [periplasm] + L-Lactate [periplasm] ⇌ H+ [cytosol] + L-Lactate [cytosol]
   Genes: lldP or glcA

174. L-alanyl-D-glutamate transport in via proton symport (periplasm) (LALADGLUtpp)
   L-alanine-D-glutamate [periplasm] + H+ [periplasm] → L-alanine-D-glutamate [cytosol] + H+ [cytosol]
   Genes: dtpA or dtpB or dtpC or dtpD

175. L-alanyl-L-glutamate transport in via proton symport (periplasm) (LALALGLUtpp)
   L-alanine-L-glutamate [periplasm] + H+ [periplasm] → L-alanine-L-glutamate [cytosol] + H+ [cytosol]
   Genes: dtpA or dtpB or dtpC or dtpD

176. L-isoleucine transport via ABC system (periplasm) (ILEabcpp)
   ATP [cytosol] + H2O [cytosol] + L-Isoleucine [periplasm] → ADP [cytosol] + H+ [cytosol] + L-Isoleucine [cytosol] + Phosphate [cytosol]
   Genes: livF and livG and livH and livJ and livM

177. L-isoleucine reversible transport via proton symport (periplasm) (ILEt2rpp)
   H+ [periplasm] + L-Isoleucine [periplasm] ⇌ H+ [cytosol] + L-Isoleucine [cytosol]
   Genes: brnQ

178. Na+/myo-inositol symporter (periplasm) (INOSTt4pp)
   Myo-Inositol [periplasm] + Sodium [periplasm] → Myo-Inositol [cytosol] + Sodium [cytosol]
   Genes: yidK

179. Inosine transport in via proton symport (periplasm) (INSt2pp_copy1)
   H+ [periplasm] + Inosine [periplasm] → H+ [cytosol] + Inosine [cytosol]
   Genes: nupG

180. Inosine transport in via proton symport (periplasm) (INSt2pp_copy2)
   H+ [periplasm] + Inosine [periplasm] ⇌ H+ [cytosol] + Inosine [cytosol]
   Genes: xapB

181. L-leucine transport via ABC system (periplasm) (LEUabcpp)
   ATP [cytosol] + H2O [cytosol] + L-Leucine [periplasm] → ADP [cytosol] + H+ [cytosol] + L-Leucine [cytosol] + Phosphate [cytosol]
   Genes: (livF and livG and livH and livJ and livM) or (livF and livG and livH and livK and livM)

182. L-leucine reversible transport via proton symport (periplasm) (LEUt2rpp)
   H+ [periplasm] + L-Leucine [periplasm] ⇌ H+ [cytosol] + L-Leucine [cytosol]
   Genes: brnQ

183. L-Lyxose transport via proton symport (periplasm) (LYXt2pp)
   H+ [periplasm] + L-Lyxose [periplasm] → H+ [cytosol] + L-Lyxose [cytosol]
   Genes: rhaT

184. D-Malate transport via proton symport (2 H) (periplasm) (MALDt2_2pp)
   2 H+ [periplasm] + D-Malate [periplasm] → 2 H+ [cytosol] + D-Malate [cytosol]
   Genes: dctA

185. Maltohexaose transport via ABC system (periplasm) (MALTHXabcpp)
   ATP [cytosol] + H2O [cytosol] + Maltohexaose [periplasm] → ADP [cytosol] + H+ [cytosol] + Maltohexaose [cytosol] + Phosphate [cytosol]
   Genes: malE and malF and malG and malK

186. Maltopentaose transport via ABC system (periplasm) (MALTPTabcpp)
   ATP [cytosol] + H2O [cytosol] + Maltopentaose [periplasm] → ADP [cytosol] + H+ [cytosol] + Maltopentaose [cytosol] + Phosphate [cytosol]
   Genes: malE and malF and malG and malK

187. Methanol reversible transport via diffusion (periplasm) (MEOHtrpp)
   Methanol [periplasm] ⇌ Methanol [cytosol]
   Genes: none (spontaneous)

188. Maltotriose transport via ABC system (periplasm) (MALTTRabcpp), EC 3.6.3
   ATP [cytosol] + H2O [cytosol] + Maltotriose [periplasm] → ADP [cytosol] + H+ [cytosol] + Maltotriose [cytosol] + Phosphate [cytosol]
   Genes: malE and malF and malG and malK

189. Maltotetraose transport via ABC system (periplasm) (MALTTTRabcpp), EC 3.6.3
   ATP [cytosol] + H2O [cytosol] + Maltotetraose [periplasm] → ADP [cytosol] + H+ [cytosol] + Maltotetraose [cytosol] + Phosphate [cytosol]
   Genes: malE and malF and malG and malK

190. Maltose transport via ABC system (periplasm) (MALTabcpp), EC 3.6.3.19
   ATP [cytosol] + H2O [cytosol] + Maltose [periplasm] → ADP [cytosol] + H+ [cytosol] + Maltose [cytosol] + Phosphate [cytosol]
   Genes: malE and malF and malG and malK

191. D-methionine transport via ABC system (periplasm) (METDabcpp)
   ATP [cytosol] + H2O [cytosol] + D-Methionine [periplasm] → ADP [cytosol] + H+ [cytosol] + D-Methionine [cytosol] + Phosphate [cytosol]
   Genes: metI and metN and metQ

192. Maltose transport via PEP:Pyr PTS (periplasm) (MALTptspp)
   Maltose [periplasm] + Phosphoenolpyruvate [cytosol] → Maltose 6'-phosphate [cytosol] + Pyruvate [cytosol]
   Genes: crr and malX and ptsH and ptsI

193. L-methionine S-oxide transport via ABC system (periplasm) (METSOX1abcpp)
   ATP [cytosol] + H2O [cytosol] + L-Methionine Sulfoxide [periplasm] → ADP [cytosol] + H+ [cytosol] + L-Methionine Sulfoxide [cytosol] + Phosphate [cytosol]

194. L-methionine R-oxide transport via ABC system (periplasm) (METSOX2abcpp)
   ATP [cytosol] + H2O [cytosol] + L-methionine-R-sulfoxide [periplasm] → ADP [cytosol] + H+ [cytosol] + L-methionine-R-sulfoxide [cytosol] + Phosphate [cytosol]

195. Mannose-6-phosphate transport via phosphate antiport (periplasm) (MAN6Pt6_2pp)
   D-Mannose 6-phosphate [periplasm] + 2 Phosphate [cytosol] → D-Mannose 6-phosphate [cytosol] + 2 Phosphate [periplasm]
   Genes: uhpT

196. 2-O-alpha-mannosyl-D-glycerate transport via PEP:Pyr PTS (periplasm) (MANGLYCptspp)
   2(alpha-D-Mannosyl)-D-glycerate [periplasm] + Phosphoenolpyruvate [cytosol] → 2(alpha-D-Mannosyl-6-phosphate)-D-glycerate [cytosol] + Pyruvate [cytosol]
   Genes: mngA and ptsH and ptsI

197. L-methionine transport via ABC system (periplasm) (METabcpp)
   ATP [cytosol] + H2O [cytosol] + L-Methionine [periplasm] → ADP [cytosol] + H+ [cytosol] + L-Methionine [cytosol] + Phosphate [cytosol]
   Genes: metI and metN and metQ

198. D-mannose transport via PEP:Pyr PTS (periplasm) (MANptspp)
   D-Mannose [periplasm] + Phosphoenolpyruvate [cytosol] → D-Mannose 6-phosphate [cytosol] + Pyruvate [cytosol]
   Genes: manX and manY and manZ and ptsH and ptsI

199. S-methylmethionine permease (periplasm) (MMETt2pp)
   H+ [periplasm] + S-Methyl-L-methionine [periplasm] → H+ [cytosol] + S-Methyl-L-methionine [cytosol]
   Genes: mmuP

200. Mannitol transport via PEP:Pyr PTS (periplasm) (MNLptspp)
   D-Mannitol [periplasm] + Phosphoenolpyruvate [cytosol] → D-Mannitol 1-phosphate [cytosol] + Pyruvate [cytosol]
   Genes: mtlA and ptsH and ptsI

201. Manganese (Mn+2) transport in via proton symport (periplasm) (MNt2pp)
   H+ [periplasm] + Manganese [periplasm] → H+ [cytosol] + Manganese [cytosol]
   Genes: mntH

202. Methanesulfonate transport via ABC system (periplasm) (MSO3abcpp)
   ATP [cytosol] + H2O [cytosol] + Methanesulfonate [periplasm] → ADP [cytosol] + H+ [cytosol] + Methanesulfonate [cytosol] + Phosphate [cytosol]
   Genes: ssuA and ssuB and ssuC

203. Nicotinic acid uptake (periplasm) (NACtpp)
   Nicotinate [periplasm] → Nicotinate [cytosol]

204. NMN permease (periplasm) (NMNPtpp)
   NMN [periplasm] → NMN [cytosol]
   Genes: pnuC

205. NMN transport via NMN glycohydrolase (periplasm) (NMNt7pp), EC 3.2.2.14
   H2O [cytosol] + NMN [periplasm] → H+ [cytosol] + Nicotinamide [cytosol] + Alpha-D-Ribose 5-phosphate [cytosol]

206. Orotate transport via proton symport (2 H) (periplasm) (OROTt2_2pp)
   2 H+ [periplasm] + Orotate [periplasm] → 2 H+ [cytosol] + Orotate [cytosol]
   Genes: dctA

207. Phosphatidate transport via ABC system (n-C12:0, periplasm) (PA120abcpp)
   ATP [cytosol] + H2O [cytosol] + 1,2-didodecanoyl-sn-glycerol 3-phosphate [cytosol] → ADP [cytosol] + H+ [cytosol] + 1,2-didodecanoyl-sn-glycerol 3-phosphate [periplasm] + Phosphate [cytosol]
   Genes: msbA

208. Phosphatidate transport via ABC system (n-C14:0, periplasm) (PA140abcpp)
   ATP [cytosol] + H2O [cytosol] + 1,2-ditetradecanoyl-sn-glycerol 3-phosphate [cytosol] → ADP [cytosol] + H+ [cytosol] + 1,2-ditetradecanoyl-sn-glycerol 3-phosphate [periplasm] + Phosphate [cytosol]
   Genes: msbA

209. Phosphatidate transport via ABC system (n-C14:1, periplasm) (PA141abcpp)
   ATP [cytosol] + H2O [cytosol] + 1,2-ditetradec-7-enoyl-sn-glycerol 3-phosphate [cytosol] → ADP [cytosol] + H+ [cytosol] + 1,2-ditetradec-7-enoyl-sn-glycerol 3-phosphate [periplasm] + Phosphate [cytosol]
   Genes: msbA

210. Phosphatidate transport via ABC system (n-C16:0, periplasm) (PA160abcpp)
   ATP [cytosol] + H2O [cytosol] + 1,2-dihexadecanoyl-sn-glycerol 3-phosphate [cytosol] → ADP [cytosol] + H+ [cytosol] + 1,2-dihexadecanoyl-sn-glycerol 3-phosphate [periplasm] + Phosphate [cytosol]
   Genes: msbA

211. Phosphatidate transport via ABC system (n-C16:1, periplasm) (PA161abcpp)
   ATP [cytosol] + H2O [cytosol] + 1,2-dihexadec-9-enoyl-sn-glycerol 3-phosphate [cytosol] → ADP [cytosol] + H+ [cytosol] + 1,2-dihexadec-9-enoyl-sn-glycerol 3-phosphate [periplasm] + Phosphate [cytosol]
   Genes: msbA

212. Phosphatidate transport via ABC system (n-C18:0, periplasm) (PA180abcpp)
   ATP [cytosol] + H2O [cytosol] + 1,2-dioctadecanoyl-sn-glycerol 3-phosphate [cytosol] → ADP [cytosol] + H+ [cytosol] + 1,2-dioctadecanoyl-sn-glycerol 3-phosphate [periplasm] + Phosphate [cytosol]
   Genes: msbA

213. Phosphatidate transport via ABC system (n-C18:1, periplasm) (PA181abcpp)
   ATP [cytosol] + H2O [cytosol] + 1,2-dioctadec-11-enoyl-sn-glycerol 3-phosphate [cytosol] → ADP [cytosol] + H+ [cytosol] + 1,2-dioctadec-11-enoyl-sn-glycerol 3-phosphate [periplasm] + Phosphate [cytosol]
   Genes: msbA

214. Phenylacetaldehyde reversible transport via proton symport (periplasm) (PACALDt2rpp)
   H+ [periplasm] + Phenylacetaldehyde [periplasm] ⇌ H+ [cytosol] + Phenylacetaldehyde [cytosol]

215. Phosphatidylethanolamine transport via ABC system (n-C12:0, periplasm) (PE120abcpp)
   ATP [cytosol] + H2O [cytosol] + Phosphatidylethanolamine (didodecanoyl, n-C12:0) [cytosol] → ADP [cytosol] + H+ [cytosol] + Phosphatidylethanolamine (didodecanoyl, n-C12:0) [periplasm] + Phosphate [cytosol]
   Genes: msbA

216. Phosphatidylethanolamine transport via ABC system (n-C14:0, periplasm) (PE140abcpp)
   ATP [cytosol] + H2O [cytosol] + Phosphatidylethanolamine (ditetradecanoyl, n-C14:0) [cytosol] → ADP [cytosol] + H+ [cytosol] + Phosphatidylethanolamine (ditetradecanoyl, n-C14:0) [periplasm] + Phosphate [cytosol]
   Genes: msbA

217. Phosphatidylethanolamine transport via ABC system (n-C14:1, periplasm) (PE141abcpp)
   ATP [cytosol] + H2O [cytosol] + Phosphatidylethanolamine (ditetradec-7-enoyl, n-C14:1) [cytosol] → ADP [cytosol] + H+ [cytosol] + Phosphatidylethanolamine (ditetradec-7-enoyl, n-C14:1) [periplasm] + Phosphate [cytosol]
   Genes: msbA

218. Phosphatidylglycerol transport via ABC system (n-C12:0, periplasm) (PG120abcpp)
   ATP [cytosol] + H2O [cytosol] + Phosphatidylglycerol (didodecanoyl, n-C12:0) [cytosol] → ADP [cytosol] + H+ [cytosol] + Phosphatidylglycerol (didodecanoyl, n-C12:0) [periplasm] + Phosphate [cytosol]
   Genes: msbA

219. Phosphatidylglycerol transport via ABC system (n-C14:0, periplasm) (PG140abcpp)
   ATP [cytosol] + H2O [cytosol] + Phosphatidylglycerol (ditetradecanoyl, n-C14:0) [cytosol] → ADP [cytosol] + H+ [cytosol] + Phosphatidylglycerol (ditetradecanoyl, n-C14:0) [periplasm] + Phosphate [cytosol]
   Genes: msbA

220. Phosphatidylglycerol transport via ABC system (n-C14:1, periplasm) (PG141abcpp)
   ATP [cytosol] + H2O [cytosol] + Phosphatidylglycerol (ditetradec-7-enoyl, n-C14:1) [cytosol] → ADP [cytosol] + H+ [cytosol] + Phosphatidylglycerol (ditetradec-7-enoyl, n-C14:1) [periplasm] + Phosphate [cytosol]
   Genes: msbA

221. Phosphatidylglycerol transport via ABC system (n-C16:0, periplasm) (PG160abcpp)
   ATP [cytosol] + H2O [cytosol] + Phosphatidylglycerol (dihexadecanoyl, n-C16:0) [cytosol] → ADP [cytosol] + H+ [cytosol] + Phosphatidylglycerol (dihexadecanoyl, n-C16:0) [periplasm] + Phosphate [cytosol]
   Genes: msbA

222. Phosphatidylglycerol transport via ABC system (n-C16:1, periplasm) (PG161abcpp)
   ATP [cytosol] + H2O [cytosol] + Phosphatidylglycerol (dihexadec-9-enoyl, n-C16:1) [cytosol] → ADP [cytosol] + H+ [cytosol] + Phosphatidylglycerol (dihexadec-9-enoyl, n-C16:1) [periplasm] + Phosphate [cytosol]
   Genes: msbA

223. Phosphatidylethanolamine transport via ABC system (n-C16:0, periplasm) (PE160abcpp)
   ATP [cytosol] + H2O [cytosol] + Phosphatidylethanolamine (dihexadecanoyl, n-C16:0) [cytosol] → ADP [cytosol] + H+ [cytosol] + Phosphatidylethanolamine (dihexadecanoyl, n-C16:0) [periplasm] + Phosphate [cytosol]
   Genes: msbA

224. Phosphatidylethanolamine transport via ABC system (n-C16:1, periplasm) (PE161abcpp)
   ATP [cytosol] + H2O [cytosol] + Phosphatidylethanolamine (dihexadec-9enoyl, n-C16:1) [cytosol] → ADP [cytosol] + H+ [cytosol] + Phosphatidylethanolamine (dihexadec-9enoyl, n-C16:1) [periplasm] + Phosphate [cytosol]
   Genes: msbA

225. Phosphatidylglycerol transport via ABC system (n-C18:0, periplasm) (PG180abcpp)
   ATP [cytosol] + H2O [cytosol] + Phosphatidylglycerol (dioctadecanoyl, n-C18:0) [cytosol] → ADP [cytosol] + H+ [cytosol] + Phosphatidylglycerol (dioctadecanoyl, n-C18:0) [periplasm] + Phosphate [cytosol]
   Genes: msbA

226. Phosphatidylglycerol transport via ABC system (n-C18:1, periplasm) (PG181abcpp)
   ATP [cytosol] + H2O [cytosol] + Phosphatidylglycerol (dioctadec-11-enoyl, n-C18:1) [cytosol] → ADP [cytosol] + H+ [cytosol] + Phosphatidylglycerol (dioctadec-11-enoyl, n-C18:1) [periplasm] + Phosphate [cytosol]
   Genes: msbA

227. Phosphatidylethanolamine transport via ABC system (n-C18:0, periplasm) (PE180abcpp)
   ATP [cytosol] + H2O [cytosol] + Phosphatidylethanolamine (dioctadecanoyl, n-C18:0) [cytosol] → ADP [cytosol] + H+ [cytosol] + Phosphatidylethanolamine (dioctadecanoyl, n-C18:0) [periplasm] + Phosphate [cytosol]
   Genes: msbA

228. Phosphatidylethanolamine transport via ABC system (n-C18:1, periplasm) (PE181abcpp)
   ATP [cytosol] + H2O [cytosol] + Phosphatidylethanolamine (dioctadec-11-enoyl, n-C18:1) [cytosol] → ADP [cytosol] + H+ [cytosol] + Phosphatidylethanolamine (dioctadec-11-enoyl, n-C18:1) [periplasm] + Phosphate [cytosol]
   Genes: msbA

229. Phosphatidylglycerophosphate transport via ABC system (n-C12:0, periplasm) (PGP120abcpp)
   ATP [cytosol] + H2O [cytosol] + Phosphatidylglycerophosphate (didodecanoyl, n-C12:0) [cytosol] → ADP [cytosol] + H+ [cytosol] + Phosphatidylglycerophosphate (didodecanoyl, n-C12:0) [periplasm] + Phosphate [cytosol]
   Genes: msbA

230. Phosphatidylglycerophosphate transport via ABC system (n-C14:0, periplasm) (PGP140abcpp)
   ATP [cytosol] + H2O [cytosol] + Phosphatidylglycerophosphate (ditetradecanoyl, n-C14:0) [cytosol] → ADP [cytosol] + H+ [cytosol] + Phosphatidylglycerophosphate (ditetradecanoyl, n-C14:0) [periplasm] + Phosphate [cytosol]
   Genes: msbA

231. Phosphatidylglycerophosphate transport via ABC system (n-C14:1, periplasm) (PGP141abcpp)
   ATP [cytosol] + H2O [cytosol] + Phosphatidylglycerophosphate (ditetradec-7-enoyl, n-C14:1) [cytosol] → ADP [cytosol] + H+ [cytosol] + Phosphatidylglycerophosphate (ditetradec-7-enoyl, n-C14:1) [periplasm] + Phosphate [cytosol]
   Genes: msbA

232. Phosphatidylglycerophosphate transport via ABC system (n-C16:0, periplasm) (PGP160abcpp)
   ATP [cytosol] + H2O [cytosol] + Phosphatidylglycerophosphate (dihexadecanoyl, n-C16:0) [cytosol] → ADP [cytosol] + H+ [cytosol] + Phosphatidylglycerophosphate (dihexadecanoyl, n-C16:0) [periplasm] + Phosphate [cytosol]
   Genes: msbA

233. Phosphatidylglycerophosphate transport via ABC system (n-C16:1, periplasm) (PGP161abcpp)
   ATP [cytosol] + H2O [cytosol] + Phosphatidylglycerophosphate (dihexadec-9-enoyl, n-C16:1) [cytosol] → ADP [cytosol] + H+ [cytosol] + Phosphatidylglycerophosphate (dihexadec-9-enoyl, n-C16:1) [periplasm] + Phosphate [cytosol]
   Genes: msbA

234. Phosphatidylglycerophosphate transport via ABC system (n-C18:0, periplasm) (PGP180abcpp)
   ATP [cytosol] + H2O [cytosol] + Phosphatidylglycerophosphate (dioctadecanoyl, n-C18:0) [cytosol] → ADP [cytosol] + H+ [cytosol] + Phosphatidylglycerophosphate (dioctadecanoyl, n-C18:0) [periplasm] + Phosphate [cytosol]
   Genes: msbA

235. Phosphatidylglycerophosphate transport via ABC system (n-C18:1, periplasm) (PGP181abcpp)
   ATP [cytosol] + H2O [cytosol] + Phosphatidylglycerophosphate (dioctadec-11-enoyl, n-C18:1) [cytosol] → ADP [cytosol] + H+ [cytosol] + Phosphatidylglycerophosphate (dioctadec-11-enoyl, n-C18:1) [periplasm] + Phosphate [cytosol]
   Genes: msbA

236. Protoheme transport via ABC system (periplasm) (PHEMEabcpp), EC 3.6.3.41
   ATP [cytosol] + H2O [cytosol] + Protoheme [cytosol] → ADP [cytosol] + H+ [cytosol] + Protoheme [periplasm] + Phosphate [cytosol]
   Genes: ccmA and ccmB and ccmC and ccmD and ccmE

237. L-phenylalanine reversible transport via proton symport (periplasm) (PHEt2rpp)
   H+ [periplasm] + L-Phenylalanine [periplasm] ⇌ H+ [cytosol] + L-Phenylalanine [cytosol]
   Genes: yddG or aroP or pheP

238. Pantothenate sodium symporter (periplasm) (PNTOt4pp)
   Sodium [periplasm] + (R)-Pantothenate [periplasm] → Sodium [cytosol] + (R)-Pantothenate [cytosol]
   Genes: panF

239. Propanal transport via channel (periplasm) (PPALtpp)
   Propanal [cytosol] ⇌ Propanal [periplasm]

240. Na+/Propionate symporter (periplasm) (PPAt4pp)
   Sodium [periplasm] + Propionate (n-C3:0) [periplasm] → Sodium [cytosol] + Propionate (n-C3:0) [cytosol]
   Genes: putP

241. 3-phenylpropionate transport via proton symport, reversible (periplasm) (PPPNt2rpp)
   H+ [periplasm] + Phenylpropanoate [periplasm] ⇌ H+ [cytosol] + Phenylpropanoate [cytosol]
   Genes: hcaT

242. L-Prolinylglycine (Pro-Gly) transport via ABC system (periplasm) (PROGLYabcpp)
   ATP [cytosol] + H2O [cytosol] + L-Prolinylglycine [periplasm] → ADP [cytosol] + H+ [cytosol] + Phosphate [cytosol] + L-Prolinylglycine [cytosol]
   Genes: dppA and dppB and dppC and dppD and dppF

243. L-proline transport via ABC system (periplasm) (PROabcpp)
   ATP [cytosol] + H2O [cytosol] + L-Proline [periplasm] → ADP [cytosol] + H+ [cytosol] + Phosphate [cytosol] + L-Proline [cytosol]
   Genes: proV and proW and proX

244. L-proline reversible transport via proton symport (periplasm) (PROt2rpp)
   H+ [periplasm] + L-Proline [periplasm] ⇌ H+ [cytosol] + L-Proline [cytosol]
   Genes: proP

245. Na+/Proline-L symporter (periplasm) (PROt4pp)
   Sodium [periplasm] + L-Proline [periplasm] → Sodium [cytosol] + L-Proline [cytosol]
   Genes: putP

246. Psicoselysine transport via proton symport (periplasm) (PSCLYSt2pp)
   H+ [periplasm] + Psicoselysine [periplasm] → H+ [cytosol] + Psicoselysine [cytosol]
   Genes: frlA

247. Pyridoxal import (PYDXtpp)
   Pyridoxal [periplasm] → Pyridoxal [cytosol]

248. D-sorbitol transport via PEP:Pyr PTS (periplasm) (SBTptspp)
   Phosphoenolpyruvate [cytosol] + D-Sorbitol [periplasm] → Pyruvate [cytosol] + D-Sorbitol 6-phosphate [cytosol]
   Genes: ptsH and ptsI and srlA and srlB and srlE

249. L-serine reversible transport via proton symport (periplasm) (SERt2rpp)
   H+ [periplasm] + L-Serine [periplasm] ⇌ H+ [cytosol] + L-Serine [cytosol]
   Genes: sdaC or tdcC

250. L-serine via sodium symport (periplasm) (SERt4pp)
   Sodium [periplasm] + L-Serine [periplasm] → Sodium [cytosol] + L-Serine [cytosol]
   Genes: sstT

251. Putrescine transport via ABC system (periplasm) (PTRCabcpp), EC 3.6.3.31
   ATP [cytosol] + H2O [cytosol] + Putrescine [periplasm] → ADP [cytosol] + H+ [cytosol] + Phosphate [cytosol] + Putrescine [cytosol]
   Genes: (potF and potG and potH and potI) or (potA and potB and potC and potD) or (ydcS and ydcT and ydcU and ydcV)

252. Putrescine/ornithine antiporter (periplasm) (PTRCORNt7pp)
   Ornithine [cytosol] + Putrescine [periplasm] ⇌ Ornithine [periplasm] + Putrescine [cytosol]
   Genes: potE

253. Arginine/ornithine antiporter (periplasm) (ARGORNt7pp)
   L-Arginine [periplasm] + Ornithine [cytosol] ⇌ L-Arginine [cytosol] + Ornithine [periplasm]
   Genes: ydgI

254. Arginine/agmatine antiport (periplasm) (ARGAGMt7pp)
   Agmatine [cytosol] + L-Arginine [periplasm] ⇌ Agmatine [periplasm] + L-Arginine [cytosol]
   Genes: adiC

255. L-arginine transport out via proton antiport (cytoplasm to periplasm) (ARGt3pp)
   L-Arginine [cytosol] + H+ [periplasm] → L-Arginine [periplasm] + H+ [cytosol]
   Genes: argO

256. L-arginine transport via ABC system (periplasm) (ARGabcpp), EC 3.6.3.21
   L-Arginine [periplasm] + ATP [cytosol] + H2O [cytosol] → ADP [cytosol] + L-Arginine [cytosol] + H+ [cytosol] + Phosphate [cytosol]
   Genes: (argT and hisM and hisP and hisQ) or (artI and artJ and artM and artP and artQ)

257. Ornithine transport via ABC system (periplasm) (ORNabcpp), EC 3.6.3.21
   ATP [cytosol] + H2O [cytosol] + Ornithine [periplasm] → ADP [cytosol] + H+ [cytosol] + Ornithine [cytosol] + Phosphate [cytosol]
   Genes: argT and hisM and hisP and hisQ

258. Putrescine transport in via proton symport (PTRCt2pp)
   H+ [periplasm] + Putrescine [periplasm] → H+ [cytosol] + Putrescine [cytosol]
   Genes: puuP or potE

259. Shikimate transport in via proton symport (periplasm) (SKMt2pp)
   H+ [periplasm] + Shikimate [periplasm] → H+ [cytosol] + Shikimate [cytosol]
   Genes: shiA

260. Quinate transport (periplasm) (QUIN2tpp)
   Quinate [periplasm] ⇌ Quinate [cytosol]

261. Pyridoxamine import (PYDAMtpp)
   Pyridoxamine [periplasm] → Pyridoxamine [cytosol]

262. Pyridoxine import (PYDXNtpp)
   Pyridoxine [periplasm] → Pyridoxine [cytosol]

263. Thymine transport out via proton antiport (periplasm) (THYMt3pp)
   H+ [periplasm] + Thymine [cytosol] → H+ [cytosol] + Thymine [periplasm]

264. Sucrose transport via PEP:Pyr  (periplasm) (SUCptspp)
   Phosphoenolpyruvate [cytosol] + Sucrose [periplasm] → Pyruvate [cytosol] + Sucrose 6-phosphate [cytosol]
   Genes: crr and murP and ptsH and ptsI

265. Sulfoacetate transport via ABC system (periplasm) (SULFACabcpp)
   ATP [cytosol] + H2O [cytosol] + Sulfoacetate [periplasm] → ADP [cytosol] + H+ [cytosol] + Phosphate [cytosol] + Sulfoacetate [cytosol]
   Genes: ssuA and ssuB and ssuC

266. D-tartrate transport via proton symport (3 H) (periplasm) (TARTt2_3pp)
   3 H+ [periplasm] + D-tartrate [periplasm] → 3 H+ [cytosol] + D-tartrate [cytosol]
   Genes: dcuB

267. Taurine transport via ABC system (periplasm) (TAURabcpp), EC 3.6.3.36
   ATP [cytosol] + H2O [cytosol] + Taurine [periplasm] → ADP [cytosol] + H+ [cytosol] + Phosphate [cytosol] + Taurine [cytosol]
   Genes: tauA and tauB and tauC

268. Trehalose transport via PEP:Pyr PTS (periplasm) (TREptspp), EC 2.7.1.69
   Phosphoenolpyruvate [cytosol] + Trehalose [periplasm] → Pyruvate [cytosol] + Alpha,alpha'-Trehalose 6-phosphate [cytosol]
   Genes: crr and ptsH and ptsI and treB

269. Thiol:disulfide reductase (DsbC) (TDSR1)
   Protein disulfide isomerase II (oxidized) [periplasm] + Fused thiol:disulfide interchange protein (reduced) [cytosol] → Protein disulfide isomerase II (reduced) [periplasm] + Fused thiol:disulfide interchange protein (oxidized) [cytosol]
   Genes: dsbC and dsbD

270. Thiol:disulfide reductase (DsbG) (TDSR2)
   Fused thiol:disulfide interchange protein (reduced) [cytosol] + Periplasmic disulfide isomerase/thiol-disulphide oxidase (oxidized) [periplasm] → Fused thiol:disulfide interchange protein (oxidized) [cytosol] + Periplasmic disulfide isomerase/thiol-disulphide oxidase (reduced) [periplasm]
   Genes: dsbD and dsbG

271. Thymidine transport in via proton symport (periplasm) (THMDt2pp_copy1)
   H+ [periplasm] + Thymidine [periplasm] → H+ [cytosol] + Thymidine [cytosol]
   Genes: nupC or nupG

272. Thymidine transport in via proton symport (periplasm) (THMDt2pp_copy2)
   H+ [periplasm] + Thymidine [periplasm] ⇌ H+ [cytosol] + Thymidine [cytosol]
   Genes: xapB

273. L-tryptophan reversible transport via proton symport (periplasm) (TRPt2rpp)
   H+ [periplasm] + L-Tryptophan [periplasm] ⇌ H+ [cytosol] + L-Tryptophan [cytosol]
   Genes: mtr or tnaB or yddG or aroP

274. Thiamine transport via ABC system (periplasm) (THMabcpp)
   ATP [cytosol] + H2O [cytosol] + Thiamin [periplasm] → ADP [cytosol] + H+ [cytosol] + Phosphate [cytosol] + Thiamin [cytosol]
   Genes: thiB and thiP and thiQ

275. L-tyrosine reversible transport via proton symport (periplasm) (TYRt2rpp)
   H+ [periplasm] + L-Tyrosine [periplasm] ⇌ H+ [cytosol] + L-Tyrosine [cytosol]
   Genes: yddG or tyrP or aroP or pheP

276. Uridine transport in via proton symport (periplasm) (URIt2pp_copy1)
   H+ [periplasm] + Uridine [periplasm] → H+ [cytosol] + Uridine [cytosol]
   Genes: nupC or nupG

277. Uridine transport in via proton symport (periplasm) (URIt2pp_copy2)
   H+ [periplasm] + Uridine [periplasm] ⇌ H+ [cytosol] + Uridine [cytosol]
   Genes: xapB

278. L-valine transport via ABC system (periplasm) (VALabcpp)
   ATP [cytosol] + H2O [cytosol] + L-Valine [periplasm] → ADP [cytosol] + H+ [cytosol] + Phosphate [cytosol] + L-Valine [cytosol]
   Genes: livF and livG and livH and livJ and livM

279. L-valine reversible transport via proton symport (periplasm) (VALt2rpp)
   H+ [periplasm] + L-Valine [periplasm] ⇌ H+ [cytosol] + L-Valine [cytosol]
   Genes: brnQ or (ygaH and ygaZ)

280. Xanthine transport in via proton symport (periplasm) (XANt2pp)
   H+ [periplasm] + Xanthine [periplasm] → H+ [cytosol] + Xanthine [cytosol]
   Genes: xanP or xanQ

281. Xanthine reversible transport (periplasm) (XANtpp)
   Xanthine [periplasm] ⇌ Xanthine [cytosol]

282. Xanthosine transport via proton symport (periplasm) (XTSNt2rpp)
   H+ [periplasm] + Xanthosine [periplasm] ⇌ H+ [cytosol] + Xanthosine [cytosol]
   Genes: xapB

283. D-ribose transport via ABC system (periplasm) (RIBabcpp), EC 3.6.3.17
   ATP [cytosol] + H2O [cytosol] + D-Ribose [periplasm] → ADP [cytosol] + H+ [cytosol] + Phosphate [cytosol] + D-Ribose [cytosol]
   Genes: (yjfF and ytfQ and ytfR and ytfT) or (rbsA and rbsB and rbsC and rbsD) or (alsA and alsB and alsC)

284. L-xylulose transport in via proton symport (periplasm) (XYLUt2pp)
   H+ [periplasm] + L-Xylulose [periplasm] → H+ [cytosol] + L-Xylulose [cytosol]
   Genes: yiaM and yiaN and yiaO

285. D-xylose transport via ABC system (periplasm) (XYLabcpp)
   ATP [cytosol] + H2O [cytosol] + D-Xylose [periplasm] → ADP [cytosol] + H+ [cytosol] + Phosphate [cytosol] + D-Xylose [cytosol]
   Genes: xylF and xylG and xylH

286. D-xylose transport in via proton symport (periplasm) (XYLt2pp)
   H+ [periplasm] + D-Xylose [periplasm] → H+ [cytosol] + D-Xylose [cytosol]
   Genes: xylE

287. L-rhamnose transport via proton symport (periplasm) (RMNtpp)
   H+ [periplasm] + L-Rhamnose [periplasm] → H+ [cytosol] + L-Rhamnose [cytosol]
   Genes: rhaT

288. Uracil transport in via proton symport (periplasm) (URAt2pp_copy1)
   H+ [periplasm] + Uracil [periplasm] → H+ [cytosol] + Uracil [cytosol]
   Genes: uraA

289. Uracil transport in via proton symport (periplasm) (URAt2pp_copy2)
   H+ [periplasm] + Uracil [periplasm] ⇌ H+ [cytosol] + Uracil [cytosol]
   Genes: rutG

290. Urea transport via facilitate diffusion (periplasm) (UREAtpp)
   Urea [periplasm] ⇌ Urea [cytosol]
   Genes: glpF

291. Lysine/Cadaverine antiporter (periplasm) (CADVtpp)
   1,5-Diaminopentane [cytosol] + H+ [periplasm] + L-Lysine [periplasm] → 1,5-Diaminopentane [periplasm] + H+ [cytosol] + L-Lysine [cytosol]
   Genes: cadB

292. L-lysine transport out via proton antiport (cytoplasm to periplasm) (LYSt3pp)
   H+ [periplasm] + L-Lysine [cytosol] → H+ [cytosol] + L-Lysine [periplasm]
   Genes: argO

293. L-lysine transport via ABC system (periplasm) (LYSabcpp), EC 3.6.3.21
   ATP [cytosol] + H2O [cytosol] + L-Lysine [periplasm] → ADP [cytosol] + H+ [cytosol] + L-Lysine [cytosol] + Phosphate [cytosol]
   Genes: argT and hisM and hisP and hisQ

294. L-lysine transport in via proton symport (periplasm) (LYSt2pp)
   H+ [periplasm] + L-Lysine [periplasm] → H+ [cytosol] + L-Lysine [cytosol]
   Genes: lysP

295. Citrate transport out via proton antiport (periplasm) (CITt3pp)
   Citrate [cytosol] + H+ [periplasm] → Citrate [periplasm] + H+ [cytosol]

296. Citrate transport via succinate antiport (periplasm) (CITt7pp)
   Citrate [periplasm] + Succinate [cytosol] → Citrate [cytosol] + Succinate [periplasm]
   Genes: citT

297. Succinate transport via proton symport (2 H) (periplasm) (SUCCt2_2pp)
   2 H+ [periplasm] + Succinate [periplasm] → 2 H+ [cytosol] + Succinate [cytosol]
   Genes: dctA

298. Succinate:aspartate antiporter (periplasm) (SUCASPtpp)
   L-Aspartate [periplasm] + Succinate [cytosol] → L-Aspartate [cytosol] + Succinate [periplasm]
   Genes: dcuA or dcuB or dcuC Closed in the default model.

299. Succintate transport via proton symport (3 H) (periplasm) (SUCCt2_3pp)
   3 H+ [periplasm] + Succinate [periplasm] → 3 H+ [cytosol] + Succinate [cytosol]
   Genes: dcuB or dcuA

300. Succinate transport out via proton antiport (periplasm) (SUCCt3pp)
   H+ [periplasm] + Succinate [cytosol] → H+ [cytosol] + Succinate [periplasm]

301. Tartrate/succinate antiporter (periplasm) (TARTRt7pp)
   Succinate [cytosol] + L-tartrate [periplasm] ⇌ Succinate [periplasm] + L-tartrate [cytosol]
   Genes: ttdT

302. Succinate:fumarate antiporter (periplasm) (SUCFUMtpp)
   Fumarate [periplasm] + Succinate [cytosol] → Fumarate [cytosol] + Succinate [periplasm]
   Genes: dcuB or dcuC or dcuA Closed in the default model.

303. Succinate:malate antiporter (periplasm) (SUCMALtpp)
   L-Malate [periplasm] + Succinate [cytosol] → L-Malate [cytosol] + Succinate [periplasm]
   Genes: dcuA or dcuB or dcuC Closed in the default model.

304. L-malate transport out via proton antiport (periplasm) (MALt3pp)
   H+ [periplasm] + L-Malate [cytosol] → H+ [cytosol] + L-Malate [periplasm]

305. Malate transport via proton symport (2 H) (periplasm) (MALt2_2pp)
   2 H+ [periplasm] + L-Malate [periplasm] → 2 H+ [cytosol] + L-Malate [cytosol]
   Genes: dctA

306. Malate transport via proton symport (3 H) (periplasm) (MALt2_3pp)
   3 H+ [periplasm] + L-Malate [periplasm] → 3 H+ [cytosol] + L-Malate [cytosol]
   Genes: dcuB or dcuA

307. Succinate:D-tartrate antiporter (periplasm) (SUCTARTtpp)
   Succinate [cytosol] + D-tartrate [periplasm] → Succinate [periplasm] + D-tartrate [cytosol]
   Genes: dcuB Closed in the default model.

308. L-cysteine export via ABC system (cytoplasm to periplasm) (CYSabc2pp), EC 3.6.3.21
   ATP [cytosol] + L-Cysteine [cytosol] + H2O [cytosol] → ADP [cytosol] + L-Cysteine [periplasm] + H+ [cytosol] + Phosphate [cytosol]
   Genes: cydC and cydD

309. L-cysteine uptake via ABC system (periplasm) (CYSabcpp), EC 3.6.3.21
   ATP [cytosol] + L-Cysteine [periplasm] + H2O [cytosol] → ADP [cytosol] + L-Cysteine [cytosol] + H+ [cytosol] + Phosphate [cytosol]

310. L-cysteine export via facilitated transport (CYStpp)
   L-Cysteine [cytosol] → L-Cysteine [periplasm]
   Genes: eamB or eamA

311. D-carnitine transport via ABC system (periplasm) (CRNDabcpp)
   ATP [cytosol] + D-Carnitine [periplasm] + H2O [cytosol] → ADP [cytosol] + D-Carnitine [cytosol] + H+ [cytosol] + Phosphate [cytosol]
   Genes: proV and proW and proX

312. D-carnitine outward transport (H+ antiport) (CRNDt2rpp)
   D-Carnitine [periplasm] + H+ [periplasm] ⇌ D-Carnitine [cytosol] + H+ [cytosol]
   Genes: proP

313. L-carnitine/D-carnitine antiporter (periplasm) (CRNt8pp)
   D-Carnitine [cytosol] + L-Carnitine [periplasm] → D-Carnitine [periplasm] + L-Carnitine [cytosol]
   Genes: caiT

314. L-arabinose transport via ABC system (periplasm) (ARBabcpp), EC 3.6.3.17
   L-Arabinose [periplasm] + ATP [cytosol] + H2O [cytosol] → ADP [cytosol] + L-Arabinose [cytosol] + H+ [cytosol] + Phosphate [cytosol]
   Genes: araF and araG and araH

315. L-arabinose transport via proton symport (periplasm) (ARBt2rpp)
   L-Arabinose [periplasm] + H+ [periplasm] ⇌ L-Arabinose [cytosol] + H+ [cytosol]
   Genes: araE

316. L-arabinose transport via proton antiport (periplasm) (ARBt3ipp)
   L-Arabinose [cytosol] + H+ [periplasm] → L-Arabinose [periplasm] + H+ [cytosol]
   Genes: ydeA

317. Formate transport via proton symport (uptake only, periplasm) (FORt2pp)
   Formate [periplasm] + H+ [periplasm] → Formate [cytosol] + H+ [cytosol]
   Genes: focA or focB

318. Formate transport via diffusion (cytoplasm to periplasm) (FORtppi)
   Formate [cytosol] → Formate [periplasm]
   Genes: focA or focB

319. Glutathione export via ABC system (cytoplasm to periplasm) (GTHRDabc2pp)
   ATP [cytosol] + Reduced glutathione [cytosol] + H2O [cytosol] → ADP [cytosol] + Reduced glutathione [periplasm] + H+ [cytosol] + Phosphate [cytosol]
   Genes: cydC and cydD

320. Reduced glutathione via ABC system (periplasm) (GTHRDabcpp)
   ATP [cytosol] + Reduced glutathione [periplasm] + H2O [cytosol] → ADP [cytosol] + Reduced glutathione [cytosol] + H+ [cytosol] + Phosphate [cytosol]
   Genes: gsiA and gsiB and gsiC and gsiD

321. Indole transport via proton symport, irreversible (periplasm) (INDOLEt2pp)
   H+ [cytosol] + Indole [cytosol] → H+ [periplasm] + Indole [periplasm]
   Genes: (acrE and acrF) and tolC

322. Indole transport via proton symport, reversible (periplasm) (INDOLEt2rpp)
   H+ [periplasm] + Indole [periplasm] ⇌ H+ [cytosol] + Indole [cytosol]
   Genes: mtr

323. Lactose transport via proton aniport (periplasm) (LCTSt3ipp)
   H+ [periplasm] + Lactose [cytosol] → H+ [cytosol] + Lactose [periplasm]
   Genes: setB or setA or ydeA

324. Lactose transport via proton symport (periplasm) (LCTStpp)
   H+ [periplasm] + Lactose [periplasm] ⇌ H+ [cytosol] + Lactose [cytosol]
   Genes: lacY

325. Melibiose transport in via symport (periplasm) (MELIBt2pp)
   H+ [periplasm] + Melibiose [periplasm] → H+ [cytosol] + Melibiose [cytosol]
   Genes: melB

326. Melibiose transport in via antiport (periplasm) (MELIBt3ipp)
   H+ [periplasm] + Melibiose [cytosol] → H+ [cytosol] + Melibiose [periplasm]
   Genes: ydeA

327. Spermidine transport via ABC system (periplasm) (SPMDabcpp), EC 3.6.3.31
   ATP [cytosol] + H2O [cytosol] + Spermidine [periplasm] → ADP [cytosol] + H+ [cytosol] + Phosphate [cytosol] + Spermidine [cytosol]
   Genes: (potA and potB and potC and potD) or (ydcS and ydcT and ydcU and ydcV)

328. Spermidine transport out via proton antiport (periplasm) (SPMDt3pp)
   H+ [periplasm] + Spermidine [cytosol] → H+ [cytosol] + Spermidine [periplasm]
   Genes: mdtI and mdtJ

329. L-threonine transport via ABC system (periplasm) (THRabcpp)
   ATP [cytosol] + H2O [cytosol] + L-Threonine [periplasm] → ADP [cytosol] + H+ [cytosol] + Phosphate [cytosol] + L-Threonine [cytosol]
   Genes: livF and livG and livH and livJ and livM

330. L-threonine efflux transport via proton antiport (periplasm) (THRt2pp)
   H+ [periplasm] + L-Threonine [cytosol] → H+ [cytosol] + L-Threonine [periplasm]
   Genes: rhtA or rhtC

331. L-threonine reversible transport via proton symport (periplasm) (THRt2rpp)
   H+ [periplasm] + L-Threonine [periplasm] ⇌ H+ [cytosol] + L-Threonine [cytosol]
   Genes: tdcC

332. L-threonine  via sodium symport (periplasm) (THRt4pp)
   Sodium [periplasm] + L-Threonine [periplasm] → Sodium [cytosol] + L-Threonine [cytosol]
   Genes: sstT